Valaciclovir Predicted Metabolism Pathway new (PW176160)

Organism: Homo sapiens
Category: Metabolic

Summary:
Metabolites of Valaciclovir are predicted with biotransformer.

Proteins:
Cytochrome P450 3A4 (CYP3A4, P08684)

Compounds and other labels in the diagram:
Liver; Valaciclovir

References:
PMID 35536252